Organism: Homo sapiens

Ligands in cell-cell communication lists:
1. NGF (Beta-nerve growth factor): listed by Baccin 2019 (via LIANA), CellCall (via LIANA), CellChatDB (via LIANA), CellChatDB v2, CellPhoneDB (via LIANA), CellPhoneDB v5, CellTalkDB, Cellinker (via LIANA), ConnectomeDB2025, EMBRACE (via LIANA), Guide to Pharmacology (via LIANA), HPMR (via LIANA), Kirouac 2010 (via LIANA), LIANA consensus, LRdb, NicheNet v1, NicheNet v2, OmniPath ligrecextra, Pavlicev 2017, Qiao 2014, Ramilowski 2015, connectomeDB2020, iTALK; NGF signalling; secreted signaling; KEGG: hsa04060; Signaling by Beta-nerve growth factor; ligand-receptor; secreted ligand; literature supported; stimulation; growth factor; PMID 11114882, 14985763, 2157470, 1372492, 1714587, 16893414, 10764727, 15258592, 11729324, 22227462, 3037029, 14699954, 2172988, 24224055, 9775403, 15131306
2. NTF4 (Neurotrophin-4): listed by Baccin 2019 (via LIANA), CellCall (via LIANA), CellChatDB v2, CellPhoneDB (via LIANA), CellPhoneDB v5, CellTalkDB, Cellinker (via LIANA), ConnectomeDB2025, EMBRACE (via LIANA), Guide to Pharmacology (via LIANA), Kirouac 2010 (via LIANA), LIANA consensus, LRdb, NicheNet v1, NicheNet v2, OmniPath ligrecextra, Pavlicev 2017, Qiao 2014, Ramilowski 2015, connectomeDB2020, iTALK; NT signalling; secreted signaling; Signaling by Neurotrophin; ligand-receptor; secreted ligand; literature supported; stimulation; PMID 7541633, 9775403
3. NTF3 (Neurotrophin-3): listed by Baccin 2019 (via LIANA), CellCall (via LIANA), CellChatDB v2, CellPhoneDB (via LIANA), CellPhoneDB v5, CellTalkDB, ConnectomeDB2025, EMBRACE (via LIANA), Guide to Pharmacology (via LIANA), Kirouac 2010 (via LIANA), LIANA consensus, LRdb, NicheNet v1, NicheNet v2, OmniPath ligrecextra, Pavlicev 2017, Qiao 2014, Ramilowski 2015, connectomeDB2020, iTALK; NT signalling; secreted signaling; Signaling by Neurotrophin; ligand-receptor; secreted ligand; inferred from the human pair; literature supported; stimulation; PMID 20036257, 27434667, 9775403
4. BDNF (Neurotrophic factor BDNF precursor form): listed by Baccin 2019 (via LIANA), CellCall (via LIANA), CellChatDB v2, CellPhoneDB (via LIANA), CellPhoneDB v5, CellTalkDB, Cellinker (via LIANA), ConnectomeDB2025, EMBRACE (via LIANA), Guide to Pharmacology (via LIANA), LIANA consensus, LRdb, NicheNet v1, NicheNet v2, OmniPath ligrecextra, Pavlicev 2017, Ramilowski 2015, connectomeDB2020, iTALK; NT signalling; secreted signaling; Signaling by Brain-derived neurotrophic factor; ligand-receptor; secreted ligand; inferred from the human pair; literature supported; stimulation; PMID 29450725, 10200483, 25354496, 15930396, 2157470, 19908279, 9775403
5. IL2 (Interleukin-2): listed by Baccin 2019 (via LIANA), CellPhoneDB (via LIANA), CellTalkDB, Cellinker (via LIANA), EMBRACE (via LIANA), LIANA consensus, LRdb, NicheNet v1, NicheNet v2, OmniPath ligrecextra, Qiao 2014, Ramilowski 2015, iTALK; literature supported; predicted; cytokine; PMID 1316918
6. APP (Amyloid-beta precursor protein): listed by CellTalkDB, Cellinker (via LIANA), EMBRACE (via LIANA), LIANA consensus, LRdb, NicheNet v1, NicheNet v2, OmniPath ligrecextra, Ramilowski 2015, iTALK; putative; predicted; PMID 11756426, 19334058, 19225519, 19710315, 24224055
7. OMG (Oligodendrocyte-myelin glycoprotein): listed by CellTalkDB, EMBRACE (via LIANA), LIANA consensus, LRdb, NicheNet v1, NicheNet v2, OmniPath ligrecextra, Ramilowski 2015, iTALK; putative; predicted; PMID 32196115
8. RTN4 (Reticulon-4): listed by CellTalkDB, EMBRACE (via LIANA), LIANA consensus, LRdb, NicheNet v1, NicheNet v2, OmniPath ligrecextra, Ramilowski 2015, iTALK; putative; predicted; PMID 32196115
9. NTS (Neurotensin/neuromedin N): listed by CellTalkDB, EMBRACE (via LIANA), LIANA consensus, LRdb, NicheNet v1, OmniPath ligrecextra, Ramilowski 2015, iTALK; putative; predicted; PMID 32196115
10. CD80 (T-lymphocyte activation antigen CD80): listed by CellPhoneDB v5, Cellinker (via LIANA), ICELLNET v2, NicheNet v1, NicheNet v2; ligand-receptor; predicted; PMID 35922511
11. TTR (Transthyretin): listed by CellPhoneDB (via LIANA), LIANA consensus, NicheNet v1, NicheNet v2; predicted
12. KLK3 (Prostate-specific antigen): listed by CellChatDB (via LIANA), CellChatDB v2, OmniPath ligrecextra; NGF signalling; secreted signaling; KEGG: hsa04060
13. ADAM17 (Disintegrin and metalloproteinase domain-containing protein 17): listed by NicheNet v1; predicted
14. Chloride ion: listed by MetaLinksDB; metabolite binding; score 810
15. Guanosine diphosphate: listed by MetaLinksDB; metabolite binding; score 900
16. LRRTM3 (Leucine-rich repeat transmembrane neuronal protein 3): listed by NicheNet v2
17. MAG (Myelin-associated glycoprotein): listed by NicheNet v1; predicted
18. PSEN1 (Presenilin-1): listed by NicheNet v1; predicted
19. RET (Proto-oncogene tyrosine-protein kinase receptor Ret): listed by NicheNet v1; predicted

Receptor: NGFR
Protein name: Tumor necrosis factor receptor superfamily member 16